Relations of Homo sapiens SLC5A7 in Comparative Toxicogenomics Database, through Pathway Commons

SLC5A7 is affected by 8-Br-cAMP [PMID 22079614]; all-trans-retinoic acid [PMID 21934132]; arsenite(3-) [PMID 23974009]; benzo[a]pyrene [PMID 27901495]; disodium selenite [PMID 18175754]; paracetamol [PMID 26690555]; thimerosal [PMID 27188386]; triclosan [PMID 30510588]; valproic acid [PMID 25979313].